Regulation of hepatic hepcidin induction at the cellular level
Out of Balance—Systemic Iron Homeostasis in Iron-Related Disorders. Andrea U. Steinbicker, et al. Nutrients. 2013 Aug;5(8):3034-3061. PMC3775241, F3

Regulation of hepatic hepcidin induction at the cellular level. Transferrin bound iron (Tf-Fe) is monitored by an “iron sensing complex”, which consists of the transferrin receptors (TfR) 1 and 2, HFE, and HJV. HJV is a glykosylphosphatidylinositol (GPI)-linked membrane associated protein that functions as a BMP coreceptor, and enhances bone morphogenetic protein (BMP) signaling. Binding of one of the more than 25 known BMP ligands (such as BMP6) to type I and II BMP receptors induces the type II receptor to phosphorylate and activate the BMP type I receptor. There are four BMP type I receptors (called ALK1, ALK2, ALK3, and ALK6), and three BMP type II receptors (BMPR2, ActRIIA, and ActRIIB). The activated BMP type I receptor leads to phosphorylation of intracellular signaling molecules called receptor associated SMAD proteins (R-SMADs). Phosphorylated R-SMADs transfer together with SMAD 4 to the hepatocyte nucleus and induce hepcidin transcription. SMAD6 and SMAD7 are inhibitory SMADs. BMPER, the BMP endothelial cell precursor-derived regulator inhibits BMP signaling and decreases hepatic hepcidin expression. MicroRNA 122 is activated by HFE or HJV and inhibits the latter in a negative feedback regulatory loop. The transmembrane serine protease (TMPRSS6) cleaves HJV and thereby decreases BMP-mediated hepcidin induction. Neogenin, a transmembrane protein known to interact with HJV, can also interact with TMPRSS6 to enable HJV cleavage in transfected cells. Soluble HJV is generated by proprotein convertase activity and has been proposed to sequester BMPs. Inflammatory stimuli such as interleukin-6 (IL-6) induce hepcidin transcription via the JAK/STAT signaling pathway. A SMAD- and a STAT-binding element have been identified in the hepcidin promoter.

Automatic matches of the figure's words to Homo sapiens gene names (unchecked): BMPR2, IL6, BMPER, SMAD6, SMAD7, HJV, STAT3, TMPRSS6, SMAD4, HFE, TFR2
Automatic matches of the figure's words to Mus musculus gene names (unchecked): Bmpr2, Il6, Bmper, Bmp6, Smad6, Smad7, Hjv, Stat3, Tmprss6, Smad4, Hfe, Tfr2
